# Kaufman oculocerebrofacial syndrome
KEGG disease H02533
Category: Congenital malformation

Kaufman oculocerebrofacial syndrome (KOS) is a rare developmental disorder characterised by reduced growth, microcephaly, ocular anomalies, distinctive facial features, intellectual disability, and generalised hypotonia. It has been reported that KOS is caused by UBE3B loss of function.

Genes
UBE3B (ubiquitin protein ligase E3B)

Pathways
Ubiquitin mediated proteolysis (hsa04120)

Classification
Human diseases in ICD-11 classification > 20 Developmental anomalies > Multiple developmental anomalies or syndromes > LD2F  Syndromes with multiple structural anomalies, without predominant body system involvement

Cross-references
ICD-11: LD2F.1Y
MeSH: C537013
OMIM: 244450

References
Flex E et al. Loss of function of the E3 ubiquitin-protein ligase UBE3B causes Kaufman oculocerebrofacial syndrome. J Med Genet 50:493-9 (2013) doi:10.1136/jmedgenet-2012-101405
Basel-Vanagaite L et al. Deficiency for the ubiquitin ligase UBE3B in a blepharophimosis-ptosis-intellectual-disability syndrome. Am J Hum Genet 91:998-1010 (2012) doi:10.1016/j.ajhg.2012.10.011
